Relations of Homo sapiens pantetheine 4'-phosphate(2-) in Recon X, through Pathway Commons
These relations were computed from reaction records, so a cited paper may support only one of the underlying steps.

pantetheine 4'-phosphate(2-) is produced from 3'-dephospho-CoA(2-) [PMID 11579996, 11946484]; N-[(R)-4-phosphonatopantothenoyl]-L-cysteinate(3-) [PMID 4459135, 6061681, 11923312, 13630913, 15893380]; holo-[acyl-carrier protein] [PMID 220505, 5671058]; pantetheine [PMID 13163064, 15105273, 15659606].
pantetheine 4'-phosphate(2-) is used to produce 3'-dephospho-CoA(2-) [PMID 11579996, 11923312, 11946484, 11994049, 13163064, 15893380]; ATP(4-) [PMID 13163064, 15105273, 15659606]; N-[(R)-4-phosphonatopantothenoyl]-L-cysteinate(3-) [PMID 4459135, 6061681, 11923312, 13630913, 15893380]; acyl-carrier protein [PMID 5553404, 5671058]; pantetheine [PMID 11923312, 13163064, 15105273, 15659606].
pantetheine 4'-phosphate(2-) reacts with ADP [PMID 13163064, 15105273, 15659606]; adenosine 5'-monophosphate [PMID 11579996, 11946484]; apo-[acyl-carrier protein] [PMID 5553404, 5671058]; carbon dioxide [PMID 4459135, 6061681, 11923312, 13630913, 15893380].